MNXR172654: acireductone dioxygenase (Fe(2+)-requiring)

Reaction: 2 H(+) (MNXM1) + formate (MNXM39) + 2-oxopentanoate (MNXM4302) = O2 (MNXM735438) + 1,2-Dihydroxyhex-1-en-3-one (MNXM819738)
Mass and charge balanced.
EC numbers: 1.13.11.54 (acireductone dioxygenase (Fe(2+)-requiring))

The same reaction in each source database:
- SABIO-RK 14839: O2 + 1,2-Dihydroxyhex-1-en-3-one = Formate + 2-Oxopentanoate
